One subsystem of Rienksma2014 - Genome-scale constraint-based metabolic model of M.tuberculosis (BioModels MODEL1411110000), a genome-scale metabolic model of Mycobacterium tuberculosis: 24 reactions and 11 genes.

1. R00424, EC 3.5.4.16
   Water + GTP → Formate + 2-Amino-4-hydroxy-6-(erythro-1,2,3-trihydroxypropyl)dihydropteridine triphosphate  (cytoplasm)
   Genes: Rv3609c

2. R04620, EC 3.1.3.1
   3 Water + 2-Amino-4-hydroxy-6-(erythro-1,2,3-trihydroxypropyl)dihydropteridine triphosphate → 3 Orthophosphate + 2-Amino-4-hydroxy-6-(D-erythro-1,2,3-trihydroxypropyl)-7,8-dihydropteridine  (cytoplasm)

3. R03504, EC 4.1.2.25
   2-Amino-4-hydroxy-6-(D-erythro-1,2,3-trihydroxypropyl)-7,8-dihydropteridine → Glycolaldehyde + 2-Amino-4-hydroxy-6-hydroxymethyl-7,8-dihydropteridine  (cytoplasm)
   Genes: Rv3607c

4. R03503, EC 2.7.6.3
   ATP + 2-Amino-4-hydroxy-6-hydroxymethyl-7,8-dihydropteridine → AMP + 2-Amino-7,8-dihydro-4-hydroxy-6-(diphosphooxymethyl)pteridine  (cytoplasm)
   Genes: Rv3606c

5. R03067, EC 2.5.1.15
   4-Aminobenzoate + 2-Amino-7,8-dihydro-4-hydroxy-6-(diphosphooxymethyl)pteridine → Diphosphate + Dihydropteroate  (cytoplasm)
   Genes: Rv3608c or Rv1207

6. R02237, EC 6.3.2.17
   ATP + L-Glutamate + Dihydropteroate → ADP + Orthophosphate + Dihydrofolate  (cytoplasm)
   Genes: Rv2447c

7. R02236, EC 1.5.1.3
   NADP+ + Dihydrofolate ⇌ H+ + NADPH + Folate  (cytoplasm)
   Genes: Rv2763c

8. R00940, EC 1.5.1.3
   2 NADP+ + Tetrahydrofolate ⇌ 2 H+ + 2 NADPH + Folate  (cytoplasm)
   Genes: Rv2763c

9. R00937, EC 1.5.1.3
   2 NAD+ + Tetrahydrofolate ⇌ 2 H+ + 2 NADH + Folate  (cytoplasm)
   Genes: Rv2763c

10. R02235, EC 1.5.1.3
   NAD+ + Dihydrofolate ⇌ H+ + NADH + Folate  (cytoplasm)
   Genes: Rv2763c

11. R00939, EC 1.5.1.3
   H+ + NADPH + Dihydrofolate → NADP+ + Tetrahydrofolate  (cytoplasm)
   Genes: Rv2763c

12. THF
   2 Water + Tetrahydropteroyltri-L-glutamate ⇌ 2 L-Glutamate + Tetrahydrofolate  (cytoplasm)

13. MTHF2
   2 Water + 5-Methyltetrahydropteroyltri-L-glutamate ⇌ 2 L-Glutamate + 5-Methyltetrahydrofolate  (cytoplasm)

14. R00942, EC 6.3.2.17
   ATP + L-Glutamate + Tetrahydrofolate ⇌ ADP + Orthophosphate + Tetrahydrofolyl-[Glu](2)  (cytoplasm)
   Genes: Rv2447c

15. R03066, EC 2.5.1.15
   4-Aminobenzoate + 2-Amino-4-hydroxy-6-hydroxymethyl-7,8-dihydropteridine → Water + Dihydropteroate  (cytoplasm)
   Genes: Rv3608c or Rv1207

16. FOLB2
   2-Amino-4-hydroxy-6-(D-erythro-1,2,3-trihydroxypropyl)-7,8-dihydropteridine ⇌ 7,8-dihydromonapterin  (cytoplasm)
   Genes: Rv3607c

17. FOLB5
   Oxygen + 7,8-dihydromonapterin → Formate + Glycolaldehyde + 7,8-dihydroxanthopterin  (cytoplasm)
   Genes: Rv3607c

18. R00519, EC 1.2.1.2
   NAD+ + Formate → H+ + NADH + CO2  (cytoplasm)
   Genes: Rv2900c

19. FOLB3, EC 4.1.2.25
   7,8-dihydromonapterin → Glycolaldehyde + 2-Amino-4-hydroxy-6-hydroxymethyl-7,8-dihydropteridine  (cytoplasm)
   Genes: Rv3607c

20. FOLB4
   Oxygen + 2-Amino-4-hydroxy-6-(D-erythro-1,2,3-trihydroxypropyl)-7,8-dihydropteridine → Formate + Glycolaldehyde + 7,8-dihydroxanthopterin  (cytoplasm)
   Genes: Rv3607c

21. R01220, EC 1.5.1.5
   NADP+ + 5,10-Methylenetetrahydrofolate ⇌ NADPH + 5,10-Methenyltetrahydrofolate  (cytoplasm)
   Genes: Rv3356c

22. R01655, EC 3.5.4.9
   Water + 5,10-Methenyltetrahydrofolate ⇌ H+ + 10-Formyltetrahydrofolate  (cytoplasm)
   Genes: Rv3356c

23. R01716, EC 2.6.1.85
   L-Glutamine + Chorismate → L-Glutamate + 4-Amino-4-deoxychorismate  (cytoplasm)
   Genes: Rv0013

24. R05553, EC 4.1.3.38
   4-Amino-4-deoxychorismate → Pyruvate + 4-Aminobenzoate  (cytoplasm)
   Genes: Rv0812

Subsystem: Folate biosynthesis